Tyrosine, Tryptophan, and Phenylalanine Metabolism in an organism that the file does not name
Subsystem of OptFlux repository model iAK692, a genome-scale metabolic model of an organism that the file does not name. It holds 18 reactions and 20 genes.

1. SP0154, EC 2.5.1.54
   phosphoenolpyruvate + D-erythrose-4-phosphate + H2O → 3-deoxy-D-arabino-heptulosonate-7-phosphate + phosphate  (cytosol)
   Genes: SPLC1_S580120

2. SP0155, EC 4.2.3.4
   3-deoxy-D-arabino-heptulosonate-7-phosphate → 3-dehydroquinate + phosphate  (cytosol)
   Genes: (SPLC1_S411650 and SPLC1_S411660) or SPLC1_S101300

3. SP0156, EC 4.2.1.10
   3-dehydroquinate → H2O + 3-dehydro-shikimate  (cytosol)
   Genes: SPLC1_S360810

4. SP0157, EC 1.1.1.25
   NADPH + 3-dehydro-shikimate + H+ ⇌ NADP+ + shikimate  (cytosol)
   Genes: SPLC1_S101440

5. SP0158, EC 2.7.1.71
   shikimate + ATP → ADP + shikimate-5-phosphate + H+  (cytosol)
   Genes: SPLC1_S410910

6. SP0159, EC 2.5.1.19
   shikimate-5-phosphate + phosphoenolpyruvate ⇌ phosphate + 5-enolpyruvyl-shikimate-3-phosphate  (cytosol)
   Genes: SPLC1_S270990

7. SP0160, EC 4.2.3.5
   5-enolpyruvyl-shikimate-3-phosphate → phosphate + chorismate  (cytosol)
   Genes: SPLC1_S410790

8. SP0161, EC 5.4.99.5
   chorismate → prephenate  (cytosol)
   Genes: SPLC1_S170680

9. SP0164, EC 1.3.1.12
   prephenate + NAD+ → p-hydroxyphenylpyruvate + CO2 + NADH  (cytosol)
   Genes: SPLC1_S542660

10. SP0167, EC 2.6.1.57
   p-hydroxyphenylpyruvate + L-glutamate ⇌ L-tyrosine + alpha-ketoglutarate  (cytosol)
   Genes: SPLC1_S207840

11. SP0166, EC 2.6.1.57
   phenylpyruvate + L-glutamate ⇌ L-phenylalanine + alpha-ketoglutarate  (cytosol)
   Genes: SPLC1_S207840

12. SP0165, EC 4.2.1.51
   prephenate → phenylpyruvate + H2O + CO2  (cytosol)
   Genes: SPLC1_S270520

13. SP0162, EC 4.1.3.27
   chorismate + L-glutamine → L-glutamate + anthranilate + pyruvate + H+  (cytosol)
   Genes: SPLC1_S550220 or SPLC1_S041140

14. SP0171, EC 2.4.2.18
   anthranilate + 5-phosphoribosyl 1-pyrophosphate → N-(5'-phosphoribosyl)-anthranilate + diphosphate  (cytosol)
   Genes: SPLC1_S203800

15. SP0169, EC 5.3.1.24
   N-(5'-phosphoribosyl)-anthranilate → 1-(o-carboxyphenylamino)-1'-deoxyribulose-5'-phosphate  (cytosol)
   Genes: SPLC1_S082030

16. SP0170, EC 4.1.1.48
   1-(o-carboxyphenylamino)-1'-deoxyribulose-5'-phosphate → indole-3-glycerol-phosphate + CO2 + H2O  (cytosol)
   Genes: SPLC1_S051450

17. SP0168, EC 4.2.1.20
   indole-3-glycerol-phosphate + L-serine → D-glyceraldehyde-3-phosphate + H2O + L-tryptophan  (cytosol)
   Genes: SPLC1_S560040 and SPLC1_S510460

18. SP0163, EC 4.1.3.27
   chorismate + NH4+ → anthranilate + pyruvate + H2O  (cytosol)
   Genes: SPLC1_S550220 or SPLC1_S041140 Closed in the default model.